Antipsychotic agent
KEGG drug group DG03200

## Class
- Neuropsychiatric agent

## Members
- Phenothiazine antipsychotics
- DG00867  Chlorpromazine
- D00270  Chlorpromazine (USP/INN)
- D00789  Chlorpromazine hydrochloride (JP19/USP)  <JP/US>
- D03274  Chlorpromazine hibenzate (JAN)
- D04034  Chlorpromazine phenolphthalinate (JAN)  <JP>
- D09819  Chlorpromazine tannate (JAN)
- DG00868  Levomepromazine
- D00403  Methotrimeprazine (USP); Levomepromazine (USAN/INN)
- D01520  Levomepromazine hydrochloride (JAN/USAN)
- D02248  Levomepromazine maleate (JP19/USAN)  <JP>
- DG00869  Promazine
- D08430  Promazine (INN)
- D00797  Promazine hydrochloride (USP)
- DG00870  Acepromazine
- D07065  Acepromazine (INN)
- D02604  Acepromazine maleate (USP)
- DG00871  Triflupromazine
- D00390  Triflupromazine (USP/INN)
- D00800  Triflupromazine hydrochloride (JAN/USP)
- DG00872  Cyamemazine
- D07307  Cyamemazine (INN)
- D07756  Cyamemazine tartrate
- DG00873  Chlorproethazine
- D07308  Chlorproethazine (INN)
- D07685  Chlorproethazine hydrochloride
- D07865  Dixyrazine
- DG00874  Fluphenazine
- D07977  Fluphenazine (INN)
- D00791  Fluphenazine hydrochloride (JAN/USP)  <US>
- D00792  Fluphenazine enanthate (JP19/USP)
- D00793  Fluphenazine decanoate (JAN/USP)  <JP/US>
- D02163  Fluphenazine maleate (JAN)  <JP>
- DG00875  Perphenazine
- D00503  Perphenazine (JP19/USP/INN)  <JP/US>
- D02037  Perphenazine maleate (JP19)  <JP>
- D04038  Perphenazine fendizoate (JAN)  <JP>
- D04965  Perphenazine hydrochloride  <JP>
- D08341  Perphenazine decanoate
- D08342  Perphenazine enantate
- DG00876  Prochlorperazine
- D00493  Prochlorperazine (JAN/USP/INN)  <US>
- D00479  Prochlorperazine maleate (JP19/USP)  <JP/US>
- D02022  Prochlorperazine mesilate (JAN)  <JP>
- D02609  Prochlorperazine edisylate (USP)  <US>
- D09216  Thiopropazate (INN)
- DG00877  Trifluoperazine
- D08636  Trifluoperazine (INN)
- D00799  Trifluoperazine hydrochloride (JAN/USP)  <US>
- D01448  Trifluoperazine maleate (JAN)
- DG00878  Acetophenazine
- C06807  Acetophenazine
- D00788  Acetophenazine maleate (USAN)
- DG00879  Thioproperazine
- D08585  Thioproperazine (INN)
- D01447  Thioproperazine mesilate (JAN)
- DG00880  Butaperazine
- D02642  Butaperazine (USAN)
- D02643  Butaperazine maleate (USAN)
- DG00881  Perazine
- D01412  Perazine maleate (JAN)
- D01860  Perazine dimalonate (JAN)
- D02608  Perazine fendizoate (JAN)
- D01485  Propericiazine (JAN)  <JP>
- DG00882  Thioridazine
- D00373  Thioridazine (USP/INN)
- D00798  Thioridazine hydrochloride (JP19/USP)  <US>
- DG00883  Mesoridazine
- D02671  Mesoridazine (USAN/INN)
- D00795  Mesoridazine besylate (USP)
- DG00884  Pipotiazine
- D08385  Pipotiazine (INN)
- D02680  Pipotiazine palmitate (USAN)
- DG01102  Thiethylperazine
- D02354  Thiethylperazine (USAN/INN)
- D01130  Thiethylperazine maleate (JAN/USP)
- D02610  Thiethylperazine malate (JAN)
- D02605  Methoxypromazine maleate
- D02607  Mepazine acetate
- D02644  Carphenazine maleate (USAN)
- D02653  Cyclophenazine hydrochloride (USAN)
- D02679  Piperacetazine (USAN/INN)
- Butyrophenone derivative
- DG00885  Haloperidol
- D00136  Haloperidol (JP19/USP/INN)  <JP/US>
- D01898  Haloperidol decanoate (JAN/USP)  <JP/US>
- D08035  Haloperidol lactate  <US>
- DG00886  Trifluperidol
- D02625  Trifluperidol (USAN/INN)
- D08637  Trifluperidol hydrochloride
- DG00887  Melperone
- D07309  Melperone (INN)
- D08172  Melperone hydrochloride
- DG00888  Moperone
- D02623  Moperone (INN)
- D01105  Moperone hydrochloride (JAN)
- DG00889  Pipamperone
- D02622  Pipamperone (USAN/INN)
- D01482  Pipamperone hydrochloride (JAN)  <JP>
- DG00890  Bromperidol
- D01101  Bromperidol (JAN/USAN/INN)  <JP>
- D02626  Bromperidol decanoate (USAN)
- D02627  Benperidol (USAN/INN)
- D00308  Droperidol (JP19/USP/INN)  <JP/US>
- D02621  Fluanisone (INN)
- D01051  Spiperone (JAN/USAN)  <JP>
- D02035  Timiperone (JAN)
- D02620  Azaperone (USP/INN)
- D02628  Milenperone (USAN/INN)
- D02651  Cloroperone hydrochloride (USAN)
- D02668  Lenperone (USAN)
- D02686  Setoperone (USAN/INN)
- D03921  Duoperone fumarate (USAN)
- D05495  Pirenperone (USAN/INN)
- D03666  Declenperone (USAN/INN)
- Atypical antipsychotic
- D00283  Clozapine (JAN/USP/INN)  <JP/US>
- DG00898  Olanzapine
- D00454  Olanzapine (JAN/USP/INN)  <JP/US>
- D06623  Olanzapine pamoate (USAN)  <US>
- DG00899  Quetiapine
- D08456  Quetiapine (INN)
- D00458  Quetiapine fumarate (JP19/USP)  <JP/US>
- D00426  Risperidone (JP19/USP/INN)  <JP/US>
- DG00906  Aripiprazole
- D01164  Aripiprazole (JP19/USP/INN)  <JP/US>
- D10355  Aripiprazole cavoxil (USAN)
- D10364  Aripiprazole lauroxil (USAN)  <US>
- D10516  Aripiprazole hydrate (JAN)  <JP/US>
- DG00907  Paliperidone
- D05339  Paliperidone (JAN/USP/INN)  <JP/US>
- D05340  Paliperidone palmitate (JAN/USAN)  <JP/US>
- D02666  Iloperidone (USAN/INN)  <US>
- D01176  Blonanserin (JP19/INN)  <JP>
- D02372  Perospirone hydrochloride hydrate (JP19)  <JP>
- D13099  Milsaperidone (USAN)
- Benzamide antipsychotic
- D01226  Sulpiride (JP19/USAN/INN)  <JP>
- DG00900  Sultopride
- D08549  Sultopride (INN)
- D02208  Sultopride hydrochloride (JAN)  <JP>
- DG00901  Tiapride
- D08590  Tiapride (INN)
- D01522  Tiapride hydrochloride (JP19)  <JP>
- DG00902  Remoxipride
- D02682  Remoxipride (USAN)
- D02683  Remoxipride hydrochloride (USAN)
- D07310  Amisulpride (INN)  <US>
- D07311  Veralipride (INN)
- D07312  Levosulpiride (INN)
- D01468  Nemonapride (JAN/INN)  <JP>
- Iminobenzyl antipsychotic
- DG00905  Mosapramine
- D08235  Mosapramine (INN)
- D01548  Mosapramine hydrochloride (JAN)  <JP>
- DG01313  Clocapramine
- D07718  Clocapramine (INN)
- D02371  Clocapramine hydrochloride hydrate (JP19)  <JP>
- DG01312  Carpipramine
- D07623  Carpipramine (INN)
- D01449  Carpipramine maleate (JAN)
- D02713  Carpipramine hydrochloride hydrate (JAN)
